Category: Small leucine rich repeat proteoglycans
Organism: Homo sapiens
Source: HGNC, mainclass

Members (12):
1. ASPN, BGN, CHAD, DCN, EPYC, FMOD, KERA, LUM, OGN, OMD, PODN, PRELP